Reaction: M_trehalose_methoxy_mycolate__2_cyclopropanated_rings (MNXM12176) + M_trehalose_mycolate___2_cyclopropanated_rings (MNXM6323) + H2O (WATER) = alpha,alpha-trehalose (MNXM1364185) + Trehalose dimycolate (alpha mycolate + methoxymycolate) (MNXM3107)
Not balanced or not checked.
Compounds:
- M_trehalose_methoxy_mycolate__2_cyclopropanated_rings (MNXM12176; seedM:cpd16253)
- M_trehalose_mycolate___2_cyclopropanated_rings (MNXM6323; seedM:cpd16252)
- H2O (WATER; mnx:WATER), H2O, charge 0, SMILES [H]O[H]
- alpha,alpha-trehalose (MNXM1364185; chebi:16551), C12H22O11, charge 0, SMILES OC[C@H]1O[C@H](O[C@H]2O[C@H](CO)[C@@H](O)[C@H](O)[C@H]2O)[C@H](O)[C@@H](O)[C@@H]1O
- Trehalose dimycolate (alpha mycolate + methoxymycolate) (MNXM3107; biggM:tdm4)

The same reaction in each source database:
- ModelSEED: H2O + M_trehalose_mycolate___2_cyclopropanated_rings + M_trehalose_methoxy_mycolate__2_cyclopropanated_rings = TRHL + trehalose dimycolate (alpha mycolate+methoxymycolate)

Names: trehalose-dimycolate-synthesis; TDMS1; trehalose_dimycolate_synthesis

Source identifiers: ModelSEED rxn11374
MetaNetX MNXR136650
